Pathway: LPS lipid A biosynthesis
Organism: Sulfurovum sp. (strain NBC37-1)

Class: Bacterial outer membrane biogenesis

Member: Bifunctional protein GlmU, gene glmU (SUN_1836), UniProt A6QBC4, EC 2.7.7.23, 2.3.1.157
  alpha-D-glucosamine 1-phosphate + acetyl-CoA = N-acetyl-alpha-D-glucosamine 1-phosphate + CoA + H(+) [RHEA:13725]
  N-acetyl-alpha-D-glucosamine 1-phosphate + UTP + H(+) = UDP-N-acetyl-alpha-D-glucosamine + diphosphate [RHEA:13509]
  Cofactors: Mg(2+)
  Location: Cytoplasm
  Function: Catalyzes the last two sequential reactions in the de novo biosynthetic pathway for UDP-N-acetylglucosamine (UDP-GlcNAc). The C-terminal domain catalyzes the transfer of acetyl group from acetyl coenzyme A to glucosamine-1-phosphate (GlcN-1-P) to produce N-acetylglucosamine-1-phosphate (GlcNAc-1-P), which is converted into UDP-GlcNAc by the transfer of uridine 5-monophosphate (from uridine 5-triphosphate), a reaction catalyzed by the N-terminal domain.
  Evidence for the pathway: by sequence model
